STAT2 (signal transducer and activator of transcription 2)
Homo sapiens, CollecTRI2

Regulator class: DNA-binding transcription factor
Content: signed links from curated resources and from text mining of abstracts (ExTRI2); counts in brackets are statements of an increase or a decrease

Activated targets (88):
- SERPINE1 (serpin family E member 1): NTNU Curated; PMID 9427542
- OSBPL8 (oxysterol binding protein like 8): ExTRI2; PMID 22219046
- DES (desmin): TFactS; PMID 16689942
- ISG15 (ISG15 ubiquitin like modifier): ExTRI2 (4 up, 0 down); PMID 17855549, 36713190, 30599904, 35522620
- STAT1 (signal transducer and activator of transcription 1): ExTRI2, TRRUST (10 up, 1 down); PMID 21498520, 11316742, 30940163, 9804758, 25588716, 33457079, 9121453, 9933596 and 4 more
- CXCL11 (C-X-C motif chemokine ligand 11): ExTRI2 (3 up, 0 down); PMID 28472186, 8798467
- NOS2 (nitric oxide synthase 2): TRRUST; PMID 12586443
- SAMHD1 (SAM and HD domain containing deoxynucleoside triphosphate triphosphohydrolase 1): ExTRI2 (2 up, 0 down); PMID 26397446
- HADHA (hydroxyacyl-CoA dehydrogenase trifunctional multienzyme complex subunit alpha): ExTRI2; PMID 8306959
- AGER (advanced glycosylation end-product specific receptor): ExTRI2; PMID 37403876
- IL1RN (interleukin 1 receptor antagonist): ExTRI2; PMID 18494930
- SH3BGR (SH3 domain binding glutamate rich protein): ExTRI2; PMID 22219046
- CLDN4 (claudin 4): ExTRI2, TFactS (2 up, 0 down); PMID 16689942, 17651017
- IFIH1 (interferon induced with helicase C domain 1): ExTRI2; PMID 31992798
- PTGS2 (prostaglandin-endoperoxide synthase 2): TRRUST; PMID 12586443
- IFNB1 (interferon beta 1): ExTRI2 (2 up, 0 down); PMID 34524541, 22863531
- GATD3 (glutamine amidotransferase class 1 domain containing 3): ExTRI2; PMID 22219046
- MCL1 (MCL1 apoptosis regulator, BCL2 family member): GEREDB; PMID 19609277
- DCTN1 (dynactin subunit 1): ExTRI2; PMID 18774582
- PLSCR1 (phospholipid scramblase 1): ExTRI2; PMID 25588716
- CCL2 (C-C motif chemokine ligand 2): ExTRI2, TRRUST, CytReg (2 up, 0 down); PMID 17167270, 20233899
- NMBR (neuromedin B receptor): TFactS; PMID 16689942
- IFIT2 (interferon induced protein with tetratricopeptide repeats 2): ExTRI2, NTNU Curated; PMID 15194680, 14600148
- CCL5 (C-C motif chemokine ligand 5): ExTRI2; PMID 28472186
- GOSR1 (golgi SNAP receptor complex member 1): ExTRI2; PMID 22219046
- DNM1L (dynamin 1L): ExTRI2 (2 up, 0 down); PMID 26122121
- ADA (adenosine deaminase): ExTRI2; PMID 26335850
- RAF1 (Raf-1 proto-oncogene, serine/threonine kinase): ExTRI2; PMID 9668040
- EGFR (epidermal growth factor receptor): ExTRI2 (2 up, 0 down); PMID 32376554
- RIGI (RNA sensor RIG-I): ExTRI2; PMID 31992798
- NDUFAF5 (NADH:ubiquinone oxidoreductase complex assembly factor 5): ExTRI2; PMID 34579723
- IL20RA (interleukin 20 receptor subunit alpha): TFactS; PMID 16689942
- APOBEC3A (apolipoprotein B mRNA editing enzyme catalytic subunit 3A): ExTRI2 (2 up, 0 down); PMID 34389714, 37474103
- IL10 (interleukin 10): ExTRI2 (3 up, 0 down); PMID 28242623, 26059829, 32506441
- PPP6R2 (protein phosphatase 6 regulatory subunit 2): ExTRI2; PMID 22219046
- IFNA1 (interferon alpha 1): ExTRI2, TRRUST, NTNU Curated (5 up, 1 down); PMID 15827155, 22280068, 34524541, 30984174, 30527622, 37074537
- CLEC2D (C-type lectin domain family 2 member D): ExTRI2; PMID 28288457
- PDCD1 (programmed cell death 1): ExTRI2; PMID 18771758
- JUND (JunD proto-oncogene, AP-1 transcription factor subunit): ExTRI2, TFactS (2 up, 0 down); PMID 16689942, 17651017
- DHCR7 (7-dehydrocholesterol reductase): ExTRI2; PMID 37891677
- HLA-E (major histocompatibility complex, class I, E): ExTRI2; PMID 38149913
- IRF1 (interferon regulatory factor 1): ExTRI2, HTRI, TRRUST, TFactS, DoRothEA_A (3 up, 0 down); PMID 8647845, 8621447, 11804954
- DNAJC2 (DnaJ heat shock protein family (Hsp40) member C2): ExTRI2 (2 up, 0 down); PMID 34579723
- NANOG (Nanog homeobox): ExTRI2; PMID 23963652
- IFI6 (interferon alpha inducible protein 6): ExTRI2; PMID 35522620
- DGKE (diacylglycerol kinase epsilon): TFactS; PMID 16689942
- ALDH3A1 (aldehyde dehydrogenase 3 family member A1): ExTRI2; PMID 34579723
- MPO (myeloperoxidase): ExTRI2; PMID 31009517
- CFB (complement factor B): TFactS, DoRothEA_A (2 up, 0 down); PMID 16689942
- TNFSF10 (TNF superfamily member 10): ExTRI2; PMID 17892398
- OAS2 (2'-5'-oligoadenylate synthetase 2): ExTRI2, DoRothEA_A (2 up, 0 down); PMID 25564224
- PIN1P1 (peptidylprolyl cis/trans isomerase, NIMA-interacting 1 pseudogene 1): TFactS; PMID 16689942
- PHYH (phytanoyl-CoA 2-hydroxylase): ExTRI2; PMID 22219046
- APOBEC3G (apolipoprotein B mRNA editing enzyme catalytic subunit 3G): ExTRI2; PMID 16982890
- ACACA (acetyl-CoA carboxylase alpha): ExTRI2 (3 up, 0 down); PMID 36328987
- IL6 (interleukin 6): ExTRI2 (3 up, 0 down); PMID 29581268, 20233899
- EIF2AK2 (eukaryotic translation initiation factor 2 alpha kinase 2): ExTRI2; PMID 26061044, 12954221, 18220274
- CDKN1A (cyclin dependent kinase inhibitor 1A): ExTRI2; PMID 11114703
- STAT4 (signal transducer and activator of transcription 4): ExTRI2; PMID 10881177
- CXCL10 (C-X-C motif chemokine ligand 10): ExTRI2 (3 up, 0 down); PMID 36499241, 25930096, 28340358
- NDUFA1 (NADH:ubiquinone oxidoreductase subunit A1): ExTRI2; PMID 34579723
- TBX21 (T-box transcription factor 21): ExTRI2; PMID 23986597
- BST2 (bone marrow stromal cell antigen 2): ExTRI2, DoRothEA_A; PMID 35522620
- BCL6 (BCL6 transcription repressor): ExTRI2; PMID 26945968
- TREX1 (three prime repair exonuclease 1): ExTRI2; PMID 24598055
- PDX1 (pancreatic and duodenal homeobox 1): ExTRI2; PMID 32506441
- IL21 (interleukin 21): ExTRI2, TFactS, CytReg (3 up, 0 down); PMID 15178704
- PDIA2 (protein disulfide isomerase family A member 2): ExTRI2; PMID 22219046
- TNF (tumor necrosis factor): ExTRI2; PMID 32506441
- MX1 (MX dynamin like GTPase 1): ExTRI2, DoRothEA_A; PMID 17855549
- IGF1 (insulin like growth factor 1): TFactS; PMID 20378540
- CD274 (CD274 molecule): ExTRI2 (2 up, 0 down); PMID 35946310, 28494868, 38149913, 30269996
- IL27 (interleukin 27): CytReg (2 up, 0 down); PMID 20083668
- IFIT3 (interferon induced protein with tetratricopeptide repeats 3): ExTRI2, TRRUST, TFactS, DoRothEA_A (14 up, 0 down); PMID 19351818, 20403236, 21056555, 20137113, 24223959
- CAMTA1 (calmodulin binding transcription activator 1): ExTRI2; PMID 22219046
- PRDM1 (PR/SET domain 1): ExTRI2; PMID 23986597
- OAS1 (2'-5'-oligoadenylate synthetase 1): ExTRI2, NTNU Curated, DoRothEA_A (5 up, 0 down); PMID 22305621, 26061044, 22305622
- ADAR (adenosine deaminase RNA specific): ExTRI2 (6 up, 0 down); PMID 27929137, 26335850, 30536987, 18774582
- CCL19 (C-C motif chemokine ligand 19): CytReg; PMID 17182562
- TRAPPC6A (trafficking protein particle complex subunit 6A): ExTRI2; PMID 22219046
- MSR1 (macrophage scavenger receptor 1): TFactS; PMID 16689942
- IFNAR2 (interferon alpha and beta receptor subunit 2): ExTRI2; PMID 18456457, 28165510, 10644731
- IFI27 (interferon alpha inducible protein 27): ExTRI2; PMID 35522620
- ENOSF1 (enolase superfamily member 1): ExTRI2; PMID 22219046
- IFIT1 (interferon induced protein with tetratricopeptide repeats 1): ExTRI2 (3 up, 0 down); PMID 36713190, 25930096, 35522620
- IRF7 (interferon regulatory factor 7): ExTRI2, TFactS, DoRothEA_A (5 up, 1 down); PMID 12768031, 12077266, 17374731, 35013241, 21268015, 17855549, 30574148, 22305622
- IFITM1 (interferon induced transmembrane protein 1): ExTRI2 (4 up, 0 down); PMID 26897526, 25588716, 35522620
- BRD4 (bromodomain containing 4): ExTRI2 (2 up, 0 down); PMID 34579723

Repressed targets (10):
- CXCL8 (C-X-C motif chemokine ligand 8): ExTRI2, TFactS (0 up, 3 down); PMID 18370868
- FCER2 (Fc epsilon receptor II): ExTRI2; PMID 21268015
- IFIT1B (interferon induced protein with tetratricopeptide repeats 1B): ExTRI2 (1 up, 1 down); PMID 17079283
- IFNG (interferon gamma): ExTRI2; PMID 12925694
- IL12A (interleukin 12A): ExTRI2, CytReg (1 up, 1 down); PMID 19164128, 26059829
- IL12B (interleukin 12B): ExTRI2; PMID 26059829
- RCAN1 (regulator of calcineurin 1): ExTRI2, TRRUST (0 up, 5 down); PMID 22426484
- SCARB1 (scavenger receptor class B member 1): ExTRI2, TRRUST, GEREDB (0 up, 4 down); PMID 17998316
- SOCS1 (suppressor of cytokine signaling 1): ExTRI2 (1 up, 2 down); PMID 17579067, 29379210, 36775570, 34725437
- TP53 (tumor protein p53): ExTRI2; PMID 21399658

Targets with no sign in the literature, given a positive sign by the database's default rules (16):
- CASP3 (caspase 3): ExTRI2; PMID 36708067
- HNRNPA1 (heterogeneous nuclear ribonucleoprotein A1): ExTRI2; PMID 36994700
- GFAP (glial fibrillary acidic protein): TFactS
- GABARAP (GABA type A receptor-associated protein): ExTRI2; PMID 24373497
- BCL2L1 (BCL2 like 1): ExTRI2; PMID 32883354
- PML (PML nuclear body scaffold): ExTRI2, HTRI, TRRUST, DoRothEA_A; PMID 17062732
- APOL1 (apolipoprotein L1): ExTRI2; PMID 25100047
- HGF (hepatocyte growth factor): ExTRI2, GEREDB; PMID 18835816
- MIR185 (microRNA 185): ExTRI2; PMID 26282502
- ANGPTL4 (angiopoietin like 4): ExTRI2; PMID 36994700
- IFI44 (interferon induced protein 44): ExTRI2; PMID 26061044
- IGF2 (insulin like growth factor 2): ExTRI2, GEREDB; PMID 18835816
- MIR200C (microRNA 200c): ExTRI2; PMID 26282502
- SCARB2 (scavenger receptor class B member 2): TRRUST; PMID 17998316
- BCL2 (BCL2 apoptosis regulator): ExTRI2; PMID 11675351
- IRF9 (interferon regulatory factor 9): ExTRI2; PMID 11316742
